Organism: Homo sapiens
Source: HGNC, mainclass

Members (3):
1. PTP4A1, PTP4A2, PTP4A3

Category: Protein tyrosine phosphatase 4A family